EC 2.1.1.33: tRNA (guanine(46)-N(7))-methyltransferase (part 2 of 2)

Other names: N(7)-methylguanine methylase; tRNA (m(7)G(46)) methyltransferase; tRNA (m7G46)-methyltransferase; tRNA guanine 7-methyltransferase
Class: Transferases (EC 2.-.-.-) > Transferring one-carbon groups (EC 2.1.-.-) > Methyltransferases (EC 2.1.1.-)
Reaction catalysed:
- guanosine(46) in tRNA + S-adenosyl-L-methionine = N(7)-methylguanosine(46) in tRNA + S-adenosyl-L-homocysteine
Rhea reactions: guanosine(46) in tRNA + S-adenosyl-L-methionine = N(7)-methylguanosine(46) in tRNA + S-adenosyl-L-homocysteine (RHEA:42708)
Comments:
- The enzyme specifically methylates guanine(46) at N(7) in tRNA.
Pathways recorded on its proteins:
- tRNA modification; N(7)-methylguanine-tRNA biosynthesis (551)

- Lysinibacillus sphaericus (strain C3-41): trmB (B1HXA1)
- Macrococcoides caseolyticum (strain JCSC5402) (Macrococcus caseolyticus): trmB (B9E7G7)
- Magnetococcus marinus (strain ATCC BAA-1437 / JCM 17883 / MC-1): trmB (A0L4N8)
- Malacoplasma penetrans (strain HF-2) (Mycoplasma penetrans): trmB (Q8EWB6)
- Mannheimia succiniciproducens (strain KCTC 0769BP / MBEL55E): trmB (Q65VT5)
- Maricaulis maris (strain MCS10) (Caulobacter maris): trmB (Q0AK73)
- Marinobacter nauticus (strain ATCC 700491 / DSM 11845 / VT8) (Marinobacter aquaeolei): trmB (A1TY08)
- Mesomycoplasma hyopneumoniae (strain 232) (Mycoplasma hyopneumoniae): trmB (Q600J2)
- Mesomycoplasma hyopneumoniae (strain 7448) (Mycoplasma hyopneumoniae): trmB (Q4A7Q7)
- Mesomycoplasma hyopneumoniae (strain J / ATCC 25934 / NCTC 10110) (Mycoplasma hyopneumoniae): trmB (Q4A9M3)
- Mesoplasma florum (strain ATCC 33453 / NBRC 100688 / NCTC 11704 / L1) (Acholeplasma florum): trmB (Q6F1P8)
- Mesorhizobium japonicum (strain LMG 29417 / CECT 9101 / MAFF 303099) (Mesorhizobium loti (strain MAFF 303099)): trmB (Q98BJ3)
- Metamycoplasma hominis (strain ATCC 23114 / DSM 25592 / NBRC 14850 / NCTC 10111 / PG21) (Mycoplasma hominis): trmB (Q9F411)
- Methylibium petroleiphilum (strain ATCC BAA-1232 / LMG 22953 / PM1): trmB (A2SJR5)
- Methylobacillus flagellatus (strain ATCC 51484 / DSM 6875 / VKM B-1610 / KT): trmB (Q1H4T5)
- Methylococcus capsulatus (strain ATCC 33009 / NCIMB 11132 / Bath): trmB (Q608G0)
- Meyerozyma guilliermondii (strain ATCC 6260 / CBS 566 / DSM 6381 / JCM 1539 / NBRC 10279 / NRRL Y-324) (Yeast) (Candida guilliermondii): TRM8 (A5DC23)
- Microcystis aeruginosa (strain NIES-843 / IAM M-2473): trmB (B0JUK5)
- Mus musculus (Mouse): Mettl1 (Q9Z120)
- Mycobacterium avium (strain 104): trmB (A0QME9)
- Mycobacterium bovis (strain ATCC BAA-935 / AF2122/97): trmB (P67499)
- Mycobacterium bovis (strain BCG / Pasteur 1173P2): trmB (A1KF28)
- Mycobacterium bovis (strain BCG / Tokyo 172 / ATCC 35737 / TMC 1019): trmB (C1AJN3)
- Mycobacterium leprae (strain Br4923): trmB (B8ZTI4)
- Mycobacterium leprae (strain TN): trmB (Q9CCZ9)
- Mycobacterium sp. (strain KMS): trmB (A1U992)
- Mycobacterium sp. (strain MCS): trmB (Q1BFP0)
- Mycobacterium tuberculosis (strain ATCC 25177 / H37Ra): trmB (A5TYT3)
- Mycobacterium tuberculosis (strain ATCC 25618 / H37Rv): trmB (P9WFY9)
- Mycobacterium tuberculosis (strain CDC 1551 / Oshkosh): trmB (P9WFY8)
- Mycobacterium ulcerans (strain Agy99): trmB (A0PMW8)
- Mycolicibacterium gilvum (strain PYR-GCK) (Mycobacterium gilvum (strain PYR-GCK)): trmB (A4T3S4)
- Mycolicibacterium paratuberculosis (strain ATCC BAA-968 / K-10) (Mycobacterium paratuberculosis): trmB (Q73TS5)
- Mycolicibacterium vanbaalenii (strain DSM 7251 / JCM 13017 / BCRC 16820 / KCTC 9966 / NRRL B-24157 / PYR-1) (Mycobacterium vanbaalenii): trmB (A1T1J8)
- Mycoplasma capricolum subsp. capricolum (strain California kid / ATCC 27343 / NCTC 10154): trmB (Q2SRA2)
- Mycoplasma mobile (strain ATCC 43663 / 163K / NCTC 11711) (Mesomycoplasma mobile): trmB (Q6KHE8)
- Mycoplasma mycoides subsp. mycoides SC (strain CCUG 32753 / NCTC 10114 / PG1): trmB (Q6MU75)
- Mycoplasmoides gallisepticum (strain R(low / passage 15 / clone 2)) (Mycoplasma gallisepticum): trmB (Q7NBG2)
- Mycoplasmoides genitalium (strain ATCC 33530 / DSM 19775 / NCTC 10195 / G37) (Mycoplasma genitalium): trmB (P47589)
- Mycoplasmoides pneumoniae (strain ATCC 29342 / M129 / Subtype 1) (Mycoplasma pneumoniae): trmB (P75256)
- Mycoplasmopsis agalactiae (strain NCTC 10123 / CIP 59.7 / PG2) (Mycoplasma agalactiae): trmB (A5IZB9)
- Mycoplasmopsis pulmonis (strain UAB CTIP) (Mycoplasma pulmonis): trmB (Q98R44)
- Mycoplasmopsis synoviae (strain 53) (Mycoplasma synoviae): trmB (Q4A6T7)
- Myxococcus xanthus (strain DK1622): trmB (Q1D096)
- Neisseria gonorrhoeae (strain ATCC 700825 / FA 1090): trmB (Q5F929)
- Neisseria gonorrhoeae (strain NCCP11945): trmB (B4RMI6)
- Neisseria meningitidis serogroup A / serotype 4A (strain DSM 15465 / Z2491): trmB (Q9JU19)
- Neisseria meningitidis serogroup B (strain ATCC BAA-335 / MC58): trmB (Q9JZ24)
- Neisseria meningitidis serogroup C (strain 053442): trmB (A9LZQ8)
- Neisseria meningitidis serogroup C / serotype 2a (strain ATCC 700532 / DSM 15464 / FAM18): trmB (A1KUF5)
- Neurospora crassa (strain ATCC 24698 / 74-OR23-1A / CBS 708.71 / DSM 1257 / FGSC 987): trm8 (Q7RZC1)
- Nitrobacter hamburgensis (strain DSM 10229 / NCIMB 13809 / X14): trmB (Q1QS68)
- Nitrobacter winogradskyi (strain ATCC 25391 / DSM 10237 / CIP 104748 / NCIMB 11846 / Nb-255): trmB (Q3SWQ3)
- Nitrosococcus oceani (strain ATCC 19707 / BCRC 17464 / JCM 30415 / NCIMB 11848 / C-107): trmB (Q3JCB2)
- Nitrosomonas europaea (strain ATCC 19718 / CIP 103999 / KCTC 2705 / NBRC 14298): trmB (P59720)
- Nitrosomonas eutropha (strain DSM 101675 / C91 / Nm57): trmB (Q0AJ68)
- Nitrosospira multiformis (strain ATCC 25196 / NCIMB 11849 / C 71): trmB (Q2YCZ3)
- Nocardia farcinica (strain IFM 10152): trmB (Q5YNA5)
- Nocardioides sp. (strain ATCC BAA-499 / JS614): trmB (A1SNN2)
- Nostoc sp. (strain PCC 7120 / SAG 25.82 / UTEX 2576): trmB (Q8YVX4)
- Novosphingobium aromaticivorans (strain ATCC 700278 / DSM 12444 / CCUG 56034 / CIP 105152 / NBRC 16084 / F199): trmB (Q2GBM0)
- Oceanobacillus iheyensis (strain DSM 14371 / CIP 107618 / JCM 11309 / KCTC 3954 / HTE831): trmB (Q8EP25)
- Oenococcus oeni (strain ATCC BAA-331 / PSU-1): trmB (Q04EH7)
- Oryza sativa subsp. indica (Rice): OsI_22311 (A2YB34)
- Oryza sativa subsp. japonica (Rice): Os06g0236900 (Q67V78)
- Paenarthrobacter aurescens (strain TC1): trmB (A1RAI8)
- Paraburkholderia xenovorans (strain LB400): trmB (Q13V14)
- Paracidovorax citrulli (strain AAC00-1) (Acidovorax citrulli): trmB (A1TRL2)
- Paracoccus denitrificans (strain Pd 1222): trmB (A1B475)
- Paramagnetospirillum magneticum (strain ATCC 700264 / AMB-1) (Magnetospirillum magneticum): trmB (Q2VYQ1)
- Parastagonospora nodorum (strain SN15 / ATCC MYA-4574 / FGSC 10173) (Glume blotch fungus) (Phaeosphaeria nodorum): TRM8 (Q0TZT0)
- Parasynechococcus marenigrum (strain WH8102): trmB (Q7U9H3)
- Pasteurella multocida (strain Pm70): trmB (Q9CLC2)
- Pectobacterium atrosepticum (strain SCRI 1043 / ATCC BAA-672) (Erwinia carotovora subsp. atroseptica): trmB (Q6D8J7)
- Pediococcus pentosaceus (strain ATCC 25745 / CCUG 21536 / LMG 10740 / 183-1w): trmB (Q03GC9)
- Photobacterium profundum (strain SS9): trmB (Q6LML0)
- Photorhabdus laumondii subsp. laumondii (strain DSM 15139 / CIP 105565 / TT01) (Photorhabdus luminescens subsp. laumondii): trmB (Q7N7H9)
- Podospora anserina (strain S / ATCC MYA-4624 / DSM 980 / FGSC 10383) (Pleurage anserina): TRM8 (B2AR91)
- Polaromonas naphthalenivorans (strain CJ2): trmB (A1VRF7)
- Polaromonas sp. (strain JS666 / ATCC BAA-500): trmB (Q129H3)
- Porphyromonas gingivalis (strain ATCC BAA-308 / W83): trmB (Q7MVS9)
- Prochlorococcus marinus (strain AS9601): trmB (A2BP39)
- Prochlorococcus marinus (strain MIT 9215): trmB (A8G2P9)
- Prochlorococcus marinus (strain MIT 9303): trmB (A2CCG0)
- Prochlorococcus marinus (strain MIT 9312): trmB (Q31CU2)
- Prochlorococcus marinus (strain MIT 9313): trmB (Q7V4W7)
- Prochlorococcus marinus (strain MIT 9515): trmB (A2BUM1)
- Prochlorococcus marinus (strain NATL1A): trmB (A2C073)
- Prochlorococcus marinus (strain NATL2A): trmB (Q46HD3)
- Prochlorococcus marinus (strain SARG / CCMP1375 / SS120): trmB (Q7VDU8)
- Prochlorococcus marinus subsp. pastoris (strain CCMP1986 / NIES-2087 / MED4): trmB (Q7V350)
- Protochlamydia amoebophila (strain UWE25): trmB (Q6MBP0)
- Pseudoalteromonas atlantica (strain T6c / ATCC BAA-1087): trmB (Q15ZS8)
- Pseudoalteromonas translucida (strain TAC 125): trmB (Q3ILJ1)
- Pseudomonas aeruginosa (strain ATCC 15692 / DSM 22644 / CIP 104116 / JCM 14847 / LMG 12228 / 1C / PRS 101 / PAO1): trmB (Q9I6B3)
- Pseudomonas aeruginosa (strain UCBPP-PA14): trmB (Q02U31)
- Pseudomonas entomophila (strain DSM 28517 / CCUG 61470 / CECT 7985 / L48): trmB (Q1IGD2)
- Pseudomonas fluorescens (strain ATCC BAA-477 / NRRL B-23932 / Pf-5): trmB (Q4K4C6)
- Pseudomonas fluorescens (strain Pf0-1): trmB (Q3K588)
- Pseudomonas fluorescens (strain SBW25): trmB (C3K3L6)
- Pseudomonas paraeruginosa (strain DSM 24068 / PA7) (Pseudomonas aeruginosa (strain PA7)): trmB (A6UYJ1)
- Pseudomonas putida (strain ATCC 47054 / DSM 6125 / CFBP 8728 / NCIMB 11950 / KT2440): trmB (Q88CS7)
- Pseudomonas putida (strain ATCC 700007 / DSM 6899 / JCM 31910 / BCRC 17059 / LMG 24140 / F1): trmB (A5WAD6)
- Pseudomonas putida (strain GB-1): trmB (B0KN57)
- Pseudomonas putida (strain W619): trmB (B1J2G9)
- Pseudomonas savastanoi pv. phaseolicola (strain 1448A / Race 6) (Pseudomonas syringae pv. phaseolicola (strain 1448A / Race 6)): trmB (Q48CM0)
- Pseudomonas syringae pv. syringae (strain B728a): trmB (Q4ZM56)
- Pseudomonas syringae pv. tomato (strain ATCC BAA-871 / DC3000): trmB (Q88AF5)
- Psychrobacter arcticus (strain DSM 17307 / VKM B-2377 / 273-4): trmB (Q4FQX9)
- Psychrobacter cryohalolentis (strain ATCC BAA-1226 / DSM 17306 / VKM B-2378 / K5): trmB (Q1Q963)
- Psychromonas ingrahamii (strain DSM 17664 / CCUG 51855 / 37): trmB (A1SRX3)
- Ralstonia nicotianae (strain ATCC BAA-1114 / GMI1000) (Ralstonia solanacearum): trmB (Q8Y1I7)
- Ralstonia pickettii (strain 12J): trmB (B2U7E2)
- Rhizobium etli (strain ATCC 51251 / DSM 11541 / JCM 21823 / NBRC 15573 / CFN 42): trmB (Q2KD95)
- Rhizobium johnstonii (strain DSM 114642 / LMG 32736 / 3841) (Rhizobium leguminosarum bv. viciae): trmB (Q1MMC3)
- Rhizobium meliloti (strain 1021) (Ensifer meliloti) (Sinorhizobium meliloti): trmB (Q92SI3)
- Rhodococcus jostii (strain RHA1): trmB (Q0S679)
- Rhodopirellula baltica (strain DSM 10527 / NCIMB 13988 / SH1): trmB (Q7UN36)
- Rhodopseudomonas palustris (strain ATCC BAA-98 / CGA009): trmB (Q6NCM9)
- Rhodopseudomonas palustris (strain BisA53): trmB (Q07V74)
- Rhodopseudomonas palustris (strain BisB18): trmB (Q21C37)
- Rhodopseudomonas palustris (strain BisB5): trmB (Q13EL3)
- Rhodopseudomonas palustris (strain HaA2): trmB (Q2J2K3)
- Rhodospirillum rubrum (strain ATCC 11170 / ATH 1.1.1 / DSM 467 / LMG 4362 / NCIMB 8255 / S1): trmB (Q2RMS4)
- Rickettsia bellii (strain RML369-C): prmC/trmB (Q1RH40)
- Rickettsia conorii (strain ATCC VR-613 / Malish 7): prmC/trmB (Q92G13)
- Rickettsia felis (strain ATCC VR-1525 / URRWXCal2) (Rickettsia azadi): prmC/trmB (Q4UJU4)
- Rickettsia prowazekii (strain Madrid E): prmC/trmB (Q9ZCB3)
- Rickettsia typhi (strain ATCC VR-144 / Wilmington): prmC/trmB (Q68VR6)
- Roseobacter denitrificans (strain ATCC 33942 / OCh 114) (Erythrobacter sp. (strain OCh 114)) (Roseobacter denitrificans): trmB (Q161H1)
- Rubrobacter xylanophilus (strain DSM 9941 / JCM 11954 / NBRC 16129 / PRD-1): trmB (Q1AUF5)
- Ruegeria pomeroyi (strain ATCC 700808 / DSM 15171 / DSS-3) (Silicibacter pomeroyi): trmB (Q5LLK8)
- Ruegeria sp. (strain TM1040) (Silicibacter sp.): trmB (Q1GK88)
- Ruminiclostridium cellulolyticum (strain ATCC 35319 / DSM 5812 / JCM 6584 / H10) (Clostridium cellulolyticum): trmB (B8I005)
- Ruthia magnifica subsp. Calyptogena magnifica: trmB (A1AXP6)
- Saccharomyces cerevisiae (strain ATCC 204508 / S288c) (Baker's yeast): TRM8 (Q12009)
- Saccharomyces cerevisiae (strain RM11-1a) (Baker's yeast): TRM8 (B3LH81)
- Saccharomyces cerevisiae (strain YJM789) (Baker's yeast): TRM8 (A6ZXD2)
- Saccharophagus degradans (strain 2-40 / ATCC 43961 / DSM 17024): trmB (Q21EN2)
- Salmonella arizonae (strain ATCC BAA-731 / CDC346-86 / RSK2980): trmB (A9MQR6)
- Salmonella choleraesuis (strain SC-B67): trmB (Q57K06)
- Salmonella paratyphi A (strain ATCC 9150 / SARB42): trmB (Q5PMK3)
- Salmonella typhi: trmB (Q8Z3U1)
- Salmonella typhimurium (strain LT2 / SGSC1412 / ATCC 700720): trmB (Q8ZM40)
- Scheffersomyces stipitis (strain ATCC 58785 / CBS 6054 / NBRC 10063 / NRRL Y-11545) (Yeast) (Pichia stipitis): TRM8 (A3LS77)
- Schizosaccharomyces pombe (strain 972 / ATCC 24843) (Fission yeast): trm8 (Q96WV1)
- Serratia proteamaculans (strain 568): trmB (A8GJ47)
- Shewanella amazonensis (strain ATCC BAA-1098 / SB2B): trmB (A1S8I6)
- Shewanella baltica (strain OS155 / ATCC BAA-1091): trmB (A3D707)
- Shewanella baltica (strain OS185): trmB (A6WQU4)
- Shewanella baltica (strain OS195): trmB (A9KXQ5)
- Shewanella baltica (strain OS223): trmB (B8E918)
- Shewanella denitrificans (strain OS217 / ATCC BAA-1090 / DSM 15013): trmB (Q12KQ0)
- Shewanella frigidimarina (strain NCIMB 400): trmB (Q07Z53)
- Shewanella halifaxensis (strain HAW-EB4): trmB (B0TJD3)
- Shewanella oneidensis (strain ATCC 700550 / JCM 31522 / CIP 106686 / LMG 19005 / NCIMB 14063 / MR-1): trmB (Q8EBX8)
- Shewanella pealeana (strain ATCC 700345 / ANG-SQ1): trmB (A8H1J9)
- Shewanella piezotolerans (strain WP3 / JCM 13877): trmB (B8CS82)
- Shewanella putrefaciens (strain CN-32 / ATCC BAA-453): trmB (A4Y8Y5)
- Shewanella sediminis (strain HAW-EB3): trmB (A8FSK8)
- Shewanella sp. (strain ANA-3): trmB (A0KUE8)
- Shewanella sp. (strain MR-4): trmB (Q0HL06)
- Shewanella sp. (strain MR-7): trmB (Q0HXA4)
- Shewanella sp. (strain W3-18-1): trmB (A1RHL0)
- Shewanella woodyi (strain ATCC 51908 / MS32): trmB (B1KIW4)
- Shigella boydii serotype 4 (strain Sb227): trmB (Q31WM2)
- Shigella dysenteriae serotype 1 (strain Sd197): trmB (Q32C29)
- Shigella flexneri: trmB (P0A8I7)
- Shigella flexneri serotype 5b (strain 8401): trmB (Q0T0S8)
- Shigella sonnei (strain Ss046): trmB (Q3YXE7)
- Shouchella clausii (strain KSM-K16) (Alkalihalobacillus clausii): trmB (Q5WE98)
- Sinorhizobium medicae (strain WSM419) (Ensifer medicae): trmB (A6U5H7)
- Sodalis glossinidius (strain morsitans): trmB (Q2NRB6)
- Sphingopyxis alaskensis (strain DSM 13593 / LMG 18877 / RB2256) (Sphingomonas alaskensis): trmB (Q1GNC9)
- Staphylococcus aureus (strain COL): trmB (Q9KWZ4)
- Staphylococcus aureus (strain JH1): trmB (A6U2L4)
- Staphylococcus aureus (strain JH9): trmB (A5ITS0)
- Staphylococcus aureus (strain MRSA252): trmB (Q6GFV3)
- Staphylococcus aureus (strain MSSA476): trmB (Q6G8H9)
- Staphylococcus aureus (strain MW2): trmB (Q8NW26)
- Staphylococcus aureus (strain Mu3 / ATCC 700698): trmB (A7X3I5)
- Staphylococcus aureus (strain Mu50 / ATCC 700699): trmB (P67500)
- Staphylococcus aureus (strain N315): trmB (P67501)
- Staphylococcus aureus (strain NCTC 8325 / PS 47): trmB (Q2FXI2)
- Staphylococcus aureus (strain Newman): trmB (A6QHT1)
- Staphylococcus aureus (strain USA300 / TCH1516): trmB (A8Z4H5)
- Staphylococcus aureus (strain USA300): trmB (Q2FFZ0)
- Staphylococcus aureus (strain bovine RF122 / ET3-1): trmB (Q2YTI8)
- Staphylococcus carnosus (strain TM300): trmB (B9DN65)
- Staphylococcus epidermidis (strain ATCC 12228 / FDA PCI 1200): trmB (Q8CS43)
- Staphylococcus epidermidis (strain ATCC 35984 / DSM 28319 / BCRC 17069 / CCUG 31568 / BM 3577 / RP62A): trmB (Q5HNG2)
- Staphylococcus haemolyticus (strain JCSC1435): trmB (Q4L792)
- Staphylococcus saprophyticus subsp. saprophyticus (strain ATCC 15305 / DSM 20229 / NCIMB 8711 / NCTC 7292 / S-41): trmB (Q49YH9)
- Stenotrophomonas maltophilia (strain K279a): trmB (B2FSD1)
- Stenotrophomonas maltophilia (strain R551-3): trmB (B4STS7)
- Streptococcus agalactiae serotype III (strain NEM316): trmB (P67502)
- Streptococcus agalactiae serotype Ia (strain ATCC 27591 / A909 / CDC SS700): trmB (Q3K307)
- Streptococcus agalactiae serotype V (strain ATCC BAA-611 / 2603 V/R): trmB (P67503)
- Streptococcus equi subsp. equi (strain 4047): trmB (C0M8F7)
- Streptococcus equi subsp. zooepidemicus (strain H70): trmB (C0MDZ0)
- Streptococcus equi subsp. zooepidemicus (strain MGCS10565): trmB (B4U1E2)
- Streptococcus gordonii (strain Challis / ATCC 35105 / BCRC 15272 / CH1 / DL1 / V288): trmB (A8AVP7)
- Streptococcus mutans serotype c (strain ATCC 700610 / UA159): trmB (Q8DVQ4)
- Streptococcus pneumoniae (strain 70585): trmB (C1C5S3)
- Streptococcus pneumoniae (strain ATCC 700669 / Spain 23F-1): trmB (B8ZM88)
- Streptococcus pneumoniae (strain ATCC BAA-255 / R6): trmB (P67507)
- Streptococcus pneumoniae (strain CGSP14): trmB (B2IMD9)
- Streptococcus pneumoniae (strain Hungary19A-6): trmB (B1IA75)
- Streptococcus pneumoniae (strain JJA): trmB (C1CCT3)
- Streptococcus pneumoniae (strain P1031): trmB (C1CJ34)
- Streptococcus pneumoniae (strain Taiwan19F-14): trmB (C1CQ43)
- Streptococcus pneumoniae serotype 19F (strain G54): trmB (B5E261)
- Streptococcus pneumoniae serotype 2 (strain D39 / NCTC 7466): trmB (Q04LW5)
- Streptococcus pneumoniae serotype 4 (strain ATCC BAA-334 / TIGR4): trmB (P67506)
- Streptococcus pyogenes serotype M1: trmB (P67504)
- Streptococcus pyogenes serotype M12 (strain MGAS2096): trmB (Q1JAB6)
- Streptococcus pyogenes serotype M12 (strain MGAS9429): trmB (Q1JKG6)
- Streptococcus pyogenes serotype M18 (strain MGAS8232): trmB (Q8NZU4)
- Streptococcus pyogenes serotype M2 (strain MGAS10270): trmB (Q1JFF9)
- Streptococcus pyogenes serotype M28 (strain MGAS6180): trmB (Q48RU3)
- Streptococcus pyogenes serotype M3 (strain ATCC BAA-595 / MGAS315): trmB (P0DG18)
- Streptococcus pyogenes serotype M3 (strain SSI-1): trmB (P0DG19)
- Streptococcus pyogenes serotype M4 (strain MGAS10750): trmB (Q1J5A9)
- Streptococcus pyogenes serotype M49 (strain NZ131): trmB (B5XHV8)
- Streptococcus pyogenes serotype M5 (strain Manfredo): trmB (A2RCZ6)
- Streptococcus pyogenes serotype M6 (strain ATCC BAA-946 / MGAS10394): trmB (Q5XAG6)
- Streptococcus sanguinis (strain SK36): trmB (A3CQ23)
- Streptococcus suis (strain 05ZYH33): trmB (A4VXH8)
- Streptococcus suis (strain 98HAH33): trmB (A4W3S2)
- Streptococcus thermophilus (strain ATCC BAA-250 / LMG 18311): trmB (Q5M332)
- Streptococcus thermophilus (strain ATCC BAA-491 / LMD-9): trmB (Q03JA3)
- Streptococcus thermophilus (strain CNRZ 1066): trmB (Q5LYG9)
- Streptococcus uberis (strain ATCC BAA-854 / 0140J): trmB (B9DVC2)
- Streptomyces avermitilis (strain ATCC 31267 / DSM 46492 / JCM 5070 / NBRC 14893 / NCIMB 12804 / NRRL 8165 / MA-4680): trmB (P59721)
- Streptomyces coelicolor (strain ATCC BAA-471 / A3(2) / M145): trmB (Q9F305)
- Stutzerimonas stutzeri (strain A1501) (Pseudomonas stutzeri): trmB (A4VRK4)
- Sulfurimonas denitrificans (strain ATCC 33889 / DSM 1251) (Thiomicrospira denitrificans (strain ATCC 33889 / DSM 1251)): trmB (Q30SG7)
- Synechococcus elongatus (strain ATCC 33912 / PCC 7942 / FACHB-805) (Anacystis nidulans R2): trmB (P72546)
- Synechococcus sp. (strain ATCC 27144 / PCC 6301 / SAUG 1402/1) (Anacystis nidulans): trmB (Q5N2X5)
- Synechococcus sp. (strain CC9311): trmB (Q0IDB0)
- Synechococcus sp. (strain CC9605): trmB (Q3AMX6)
- Synechococcus sp. (strain CC9902): trmB (Q3AW35)
- Synechococcus sp. (strain JA-2-3B'a(2-13)) (Cyanobacteria bacterium Yellowstone B-Prime): trmB (Q2JJQ0)
- Synechococcus sp. (strain JA-3-3Ab) (Cyanobacteria bacterium Yellowstone A-Prime): trmB (Q2JRH1)
- Synechococcus sp. (strain WH7803): trmB (A5GIJ2)
- Synechocystis sp. (strain ATCC 27184 / PCC 6803 / Kazusa): trmB (P73161)
- Syntrophotalea carbinolica (strain DSM 2380 / NBRC 103641 / GraBd1) (Pelobacter carbinolicus): trmB (Q3A6I7)
- Thermosynechococcus vestitus (strain NIES-2133 / IAM M-273 / BP-1): trmB (Q8DHH6)
- Thermotoga maritima (strain ATCC 43589 / DSM 3109 / JCM 10099 / NBRC 100826 / MSB8): trmB (Q9X027)
- Thermus thermophilus (strain ATCC 27634 / DSM 579 / HB8): trmB (Q5SHW1)
- Thermus thermophilus (strain ATCC BAA-163 / DSM 7039 / HB27): trmB (Q72I77)
- Thiobacillus denitrificans (strain ATCC 25259 / T1): trmB (Q3SH11)
- Treponema denticola (strain ATCC 35405 / DSM 14222 / CIP 103919 / JCM 8153 / KCTC 15104): trmB (Q73NM2)
- Treponema pallidum (strain DSM 117211 / Nichols): trmB (O83477)
- Treponema pallidum subsp. pallidum (strain SS14): trmB (B2S360)
- Trichodesmium erythraeum (strain IMS101): trmB (Q117P8)
- Trichormus variabilis (strain ATCC 29413 / PCC 7937) (Anabaena variabilis): trmB (Q3M3Q5)
- Ureaplasma parvum serovar 3 (strain ATCC 27815 / 27 / NCTC 11736): trmB (B1AIQ8)
- Ureaplasma parvum serovar 3 (strain ATCC 700970): trmB (Q9PQM2)
- Ureaplasma urealyticum serovar 10 (strain ATCC 33699 / Western): trmB (B5ZB79)
- Vanderwaltozyma polyspora (strain ATCC 22028 / DSM 70294 / BCRC 21397 / CBS 2163 / NBRC 10782 / NRRL Y-8283 / UCD 57-17) (Kluyveromyces polysporus): TRM8 (A7TT36)
- Verminephrobacter eiseniae (strain EF01-2): trmB (A1WIH0)
- Vibrio campbellii (strain ATCC BAA-1116): trmB (A7MTN8)
- Vibrio cholerae serotype O1 (strain ATCC 39315 / El Tor Inaba N16961): trmB (Q9KUR2)
- Vibrio cholerae serotype O1 (strain ATCC 39541 / Classical Ogawa 395 / O395): trmB (A5F9I8)
- Vibrio cholerae serotype O1 (strain M66-2): trmB (C3LRX0)
- Vibrio parahaemolyticus serotype O3:K6 (strain RIMD 2210633): trmB (Q87LI7)
- Vibrio vulnificus (strain CMCP6): trmB (Q8DCC3)
- Vibrio vulnificus (strain YJ016): trmB (Q7MHI6)
- Wolbachia pipientis wMel: trmB (Q73G71)
- Wolinella succinogenes (strain ATCC 29543 / DSM 1740 / CCUG 13145 / JCM 31913 / LMG 7466 / NCTC 11488 / FDC 602W) (Vibrio succinogenes): trmB (Q7MST9)
- Xanthomonas campestris pv. campestris (strain 8004): trmB (Q4UXY5)
- Xanthomonas campestris pv. campestris (strain ATCC 33913 / DSM 3586 / NCPPB 528 / LMG 568 / P 25): trmB (Q8P631)
- Xanthomonas citri pv. citri (strain 306): trmB (Q8PHF4)
- Xanthomonas euvesicatoria pv. vesicatoria (strain 85-10) (Xanthomonas campestris pv. vesicatoria): trmB (Q3BQ14)
- Xanthomonas oryzae pv. oryzae (strain KACC10331 / KXO85): trmB (Q5GXE4)
- Xanthomonas oryzae pv. oryzae (strain MAFF 311018): trmB (Q2P0J4)
- Xenopus laevis (African clawed frog): mettl1 (Q6NU94)
- Xenopus tropicalis (Western clawed frog) (Silurana tropicalis): mettl1-A (Q28H76), mettl1-B (A9UMM1)
- Xylella fastidiosa (strain 9a5c): trmB (Q9PF94)
- Xylella fastidiosa (strain M12): trmB (B0U509)
- Xylella fastidiosa (strain M23): trmB (B2I9C6)
- Xylella fastidiosa (strain Temecula1 / ATCC 700964): trmB (Q87AE9)
- Yarrowia lipolytica (strain CLIB 122 / E 150) (Yeast) (Candida lipolytica): TRM8 (Q6CE12)
- Yersinia enterocolitica serotype O:8 / biotype 1B (strain NCTC 13174 / 8081): trmB (A1JPV4)
- Yersinia pestis: trmB (Q8ZHE9)
- Yersinia pestis (strain Pestoides F): trmB (A4TI61)
- Yersinia pestis bv. Antiqua (strain Antiqua): trmB (Q1CB91)
- Yersinia pestis bv. Antiqua (strain Nepal516): trmB (Q1CEV4)
- Yersinia pseudotuberculosis serotype I (strain IP32953): trmB (Q666M5)
- Yersinia pseudotuberculosis serotype O:1b (strain IP 31758): trmB (A7FEX6)
- Zea mays (Maize): B6SHG7
- Zymomonas mobilis subsp. mobilis (strain ATCC 31821 / ZM4 / CP4): trmB (Q5NR81)
